Pathway: Biosynthesis of secondary metabolites (part 1 of 29)
KEGG reference pathway map01110
Class: Pathway map

Phytosterol biosynthesis, squalene 2,3-epoxide => campesterol/sitosterol (module M00917):
1. Reaction R03200: (S)-2,3-Epoxysqualene <=> Cycloartenol [EC 5.4.99.8]. Catalysed by cycloartenol synthase (CAS1, K01853).
2. Cycloartenol <=> 24-Methylidenecycloartanol. Reaction R07481: Cycloartenol + S-Adenosyl-L-methionine <=> 24-Methylidenecycloartanol + S-Adenosyl-L-homocysteine [EC 2.1.1.41]. Catalysed by sterol 24-C-methyltransferase (SMT1, ERG6, K00559).
3. 24-Methylidenecycloartanol <=> 3beta-Hydroxy-4beta,14alpha-dimethyl-9beta,19-cyclo-5alpha-ergost-24(24(1))-en-4alpha-carboxylate. Reaction R12377: 24-Methylidenecycloartanol + 6 Ferrocytochrome b5 + 3 Oxygen + 6 H+ <=> 3beta-Hydroxy-4beta,14alpha-dimethyl-9beta,19-cyclo-5alpha-ergost-24(24(1))-en-4alpha-carboxylate + 6 Ferricytochrome b5 + 4 H2O [EC 1.14.18.10]. Catalysed by plant 4,4-dimethylsterol C-4alpha-methyl-monooxygenase (SMO1, K14423).
4. 3beta-Hydroxy-4beta,14alpha-dimethyl-9beta,19-cyclo-5alpha-ergost-24(24(1))-en-4alpha-carboxylate <=> Cycloeucalenone. Reaction R12371: 3beta-Hydroxy-4beta,14alpha-dimethyl-9beta,19-cyclo-5alpha-ergost-24(24(1))-en-4alpha-carboxylate + NAD+ <=> Cycloeucalenone + NADH + CO2 + H+ [EC 1.1.1.418]. Catalysed by plant 3beta-hydroxysteroid-4alpha-carboxylate 3-dehydrogenase (K23558).
5. Cycloeucalenone <=> Cycloeucalenol. Reaction R12399: Cycloeucalenone + NADPH + H+ <=> Cycloeucalenol + NADP+ [EC 1.1.1.270]. Enzyme: 3beta-hydroxysteroid 3-dehydrogenase.
6. Reaction R03775: Cycloeucalenol <=> Obtusifoliol [EC 5.5.1.9]. Catalysed by cycloeucalenol cycloisomerase (CPI1, K08246).
7. Obtusifoliol <=> 4alpha-Methyl-5alpha-ergosta-8,14,24(28)-trien-3beta-ol. Reaction R05731: Obtusifoliol + 3 [Reduced NADPH---hemoprotein reductase] + 3 Oxygen <=> 4alpha-Methyl-5alpha-ergosta-8,14,24(28)-trien-3beta-ol + Formate + 3 [Oxidized NADPH---hemoprotein reductase] + 4 H2O [EC 1.14.14.154]. Catalysed by sterol 14alpha-demethylase (CYP51, K05917).
8. 4alpha-Methyl-5alpha-ergosta-8,14,24(28)-trien-3beta-ol <=> 4alpha-Methylfecosterol. Reaction R07483: 4alpha-Methyl-5alpha-ergosta-8,14,24(28)-trien-3beta-ol + NADPH + H+ <=> 4alpha-Methylfecosterol + NADP+ [EC 1.3.1.70]. Catalysed by Delta14-sterol reductase (TM7SF2, ERG24, K00222).
9. Reaction R07484: 4alpha-Methylfecosterol <=> 24-Methylenelophenol [EC 5.3.3.5]. Catalysed by cholestenol Delta-isomerase (EBP, K01824).
10. 24-Methylenelophenol <=> 24-Ethylidenelophenol. Reaction R05776: S-Adenosyl-L-methionine + 24-Methylenelophenol <=> S-Adenosyl-L-homocysteine + 24-Ethylidenelophenol [EC 2.1.1.143]. Catalysed by 24-methylenesterol C-methyltransferase (K08242).
11. 24-Ethylidenelophenol <=> 4alpha-Carboxy-stigmasta-7,24(24(1))-dien-3beta-ol. Reaction R12379: 24-Ethylidenelophenol + 6 Ferrocytochrome b5 + 3 Oxygen + 6 H+ <=> 4alpha-Carboxy-stigmasta-7,24(24(1))-dien-3beta-ol + 6 Ferricytochrome b5 + 4 H2O [EC 1.14.18.11]. Catalysed by plant 4alpha-monomethylsterol monooxygenase (SMO2, K14424).
12. 4alpha-Carboxy-stigmasta-7,24(24(1))-dien-3beta-ol <=> Avenastenone. Reaction R12376: 4alpha-Carboxy-stigmasta-7,24(24(1))-dien-3beta-ol + NAD+ <=> Avenastenone + NADH + CO2 + H+ [EC 1.1.1.418]. Catalysed by plant 3beta-hydroxysteroid-4alpha-carboxylate 3-dehydrogenase (K23558).
13. Avenastenone <=> Delta7-Avenasterol. Reaction R12401: Avenastenone + NADPH + H+ <=> Delta7-Avenasterol + NADP+ [EC 1.1.1.270]. Enzyme: 3beta-hydroxysteroid 3-dehydrogenase.
14. Delta7-Avenasterol <=> 5-Dehydroavenasterol. Reaction R07486: Delta7-Avenasterol + 2 Ferrocytochrome b5 + Oxygen + 2 H+ <=> 5-Dehydroavenasterol + 2 Ferricytochrome b5 + 2 H2O [EC 1.14.19.20]. Catalysed by Delta7-sterol 5-desaturase (SC5DL, ERG3, K00227).
15. Reaction R07487: 5-Dehydroavenasterol <=> Isofucosterol [EC 1.3.1.21]. Catalysed by 7-dehydrocholesterol reductase (DHCR7, K00213).
16. Isofucosterol <=> beta-Sitosterol. Reaction R07488: Isofucosterol + NADPH + H+ <=> beta-Sitosterol + NADP+ [EC 1.3.1.-]. Catalysed by Delta24-sterol reductase (DHCR24, DWF1, K09828).
17. From the product of step 9: 24-Methylenelophenol <=> 3beta-Hydroxyergosta-7,24(24(1))-dien-4alpha-carboxylate. Reaction R12378: 24-Methylenelophenol + 6 Ferrocytochrome b5 + 3 Oxygen + 6 H+ <=> 3beta-Hydroxyergosta-7,24(24(1))-dien-4alpha-carboxylate + 6 Ferricytochrome b5 + 4 H2O [EC 1.14.18.11]. Catalysed by plant 4alpha-monomethylsterol monooxygenase (SMO2, K14424).
18. 3beta-Hydroxyergosta-7,24(24(1))-dien-4alpha-carboxylate <=> Episterone. Reaction R12375: 3beta-Hydroxyergosta-7,24(24(1))-dien-4alpha-carboxylate + NAD+ <=> Episterone + NADH + CO2 + H+ [EC 1.1.1.418]. Catalysed by plant 3beta-hydroxysteroid-4alpha-carboxylate 3-dehydrogenase (K23558).
19. Episterone <=> Episterol. Reaction R12400: Episterone + NADPH + H+ <=> Episterol + NADP+ [EC 1.1.1.270]. Enzyme: 3beta-hydroxysteroid 3-dehydrogenase.
20. Episterol <=> 5-Dehydroepisterol. Reaction R07491: Episterol + 2 Ferrocytochrome b5 + Oxygen + 2 H+ <=> 5-Dehydroepisterol + 2 Ferricytochrome b5 + 2 H2O [EC 1.14.19.20]. Catalysed by Delta7-sterol 5-desaturase (SC5DL, ERG3, K00227).
21. Reaction R07492: 5-Dehydroepisterol <=> 24-Methylenecholesterol [EC 1.3.1.21]. Catalysed by 7-dehydrocholesterol reductase (DHCR7, K00213).
22. 24-Methylenecholesterol <=> Campesterol. Reaction R07493: 24-Methylenecholesterol + NADPH + H+ <=> Campesterol + NADP+ [EC 1.3.1.-]. Catalysed by Delta24-sterol reductase (DHCR24, DWF1, K09828).

Ergocalciferol biosynthesis, FPP => ergosterol/ergocalciferol (module M00102):
1. trans,trans-Farnesyl diphosphate <=> Presqualene diphosphate. Reaction R00702: 2 trans,trans-Farnesyl diphosphate <=> Diphosphate + Presqualene diphosphate [EC 2.5.1.103, 2.5.1.21, 2.5.1.96]. Catalysed by farnesyl-diphosphate farnesyltransferase (FDFT1, K00801); 4,4'-diapophytoene synthase (crtM, K10208).
2. Presqualene diphosphate <=> Squalene. Reaction R02872: Presqualene diphosphate + NADPH + H+ <=> Diphosphate + Squalene + NADP+ [EC 1.3.1.96, 2.5.1.21]. Catalysed by farnesyl-diphosphate farnesyltransferase (FDFT1, K00801).
3. Squalene <=> (S)-2,3-Epoxysqualene. Reaction R02874: Squalene + Oxygen + [Reduced NADPH---hemoprotein reductase] <=> (S)-2,3-Epoxysqualene + [Oxidized NADPH---hemoprotein reductase] + H2O [EC 1.14.14.17]. Catalysed by squalene monooxygenase (SQLE, ERG1, K00511).
4. Reaction R03199: (S)-2,3-Epoxysqualene <=> Lanosterol [EC 5.4.99.7]. Catalysed by lanosterol synthase (LSS, ERG7, K01852).
5. Lanosterol <=> 4,4-Dimethyl-5alpha-cholesta-8,14,24-trien-3beta-ol. Reaction R05640: Lanosterol + 3 [Reduced NADPH---hemoprotein reductase] + 3 Oxygen <=> 4,4-Dimethyl-5alpha-cholesta-8,14,24-trien-3beta-ol + Formate + 3 [Oxidized NADPH---hemoprotein reductase] + 4 H2O [EC 1.14.14.154]. Catalysed by sterol 14alpha-demethylase (CYP51, K05917).
6. 4,4-Dimethyl-5alpha-cholesta-8,14,24-trien-3beta-ol <=> 14-Demethyllanosterol. Reaction R05639: 14-Demethyllanosterol + NADP+ <=> 4,4-Dimethyl-5alpha-cholesta-8,14,24-trien-3beta-ol + NADPH + H+ [EC 1.3.1.70]. Catalysed by Delta14-sterol reductase (TM7SF2, ERG24, K00222); Delta14-sterol reductase (lamin-B receptor) (LBR, K19532).
7. 14-Demethyllanosterol <=> 4alpha-Methylzymosterol-4-carboxylate. Reaction R07509: 14-Demethyllanosterol + 6 Ferrocytochrome b5 + 3 Oxygen + 6 H+ <=> 4alpha-Methylzymosterol-4-carboxylate + 6 Ferricytochrome b5 + 4 H2O [EC 1.14.18.9]. Catalysed by methylsterol monooxygenase (MESO1, ERG25, K07750).
8. 4alpha-Methylzymosterol-4-carboxylate <=> 3-Keto-4-methylzymosterol. Reaction R07494: 4alpha-Methylzymosterol-4-carboxylate + NADP+ <=> 3-Keto-4-methylzymosterol + NADPH + H+ + CO2 [EC 1.1.1.170]. Catalysed by sterol-4alpha-carboxylate 3-dehydrogenase (decarboxylating) (NSDHL, ERG26, K07748).
9. 3-Keto-4-methylzymosterol <=> 4alpha-Methylzymosterol. Reaction R07495: 3-Keto-4-methylzymosterol + NADPH + H+ <=> 4alpha-Methylzymosterol + NADP+ [EC 1.1.1.270]. Catalysed by 3-keto steroid reductase (ERG27, K09827); 17beta-estradiol 17-dehydrogenase / 3beta-hydroxysteroid 3-dehydrogenase (HSD17B7, K13373).
10. 4alpha-Methylzymosterol <=> 4alpha-Carboxy-5alpha-cholesta-8,24-dien-3beta-ol. Reaction R12403: 4alpha-Methylzymosterol + 6 Ferrocytochrome b5 + 3 Oxygen + 6 H+ <=> 4alpha-Carboxy-5alpha-cholesta-8,24-dien-3beta-ol + 6 Ferricytochrome b5 + 4 H2O [EC 1.14.18.9]. Catalysed by methylsterol monooxygenase (MESO1, ERG25, K07750).
11. 4alpha-Carboxy-5alpha-cholesta-8,24-dien-3beta-ol <=> Zymosterone. Reaction R12404: 4alpha-Carboxy-5alpha-cholesta-8,24-dien-3beta-ol + NADP+ <=> Zymosterone + NADPH + H+ + CO2 [EC 1.1.1.170]. Catalysed by sterol-4alpha-carboxylate 3-dehydrogenase (decarboxylating) (NSDHL, ERG26, K07748).
12. Zymosterone <=> Zymosterol. Reaction R12405: Zymosterone + NADPH + H+ <=> Zymosterol + NADP+ [EC 1.1.1.270]. Catalysed by 3-keto steroid reductase (ERG27, K09827); 17beta-estradiol 17-dehydrogenase / 3beta-hydroxysteroid 3-dehydrogenase (HSD17B7, K13373).
13. Zymosterol <=> Fecosterol. Reaction R04427: S-Adenosyl-L-methionine + Zymosterol <=> S-Adenosyl-L-homocysteine + Fecosterol [EC 2.1.1.41]. Catalysed by sterol 24-C-methyltransferase (SMT1, ERG6, K00559).
14. Reaction R07497: Fecosterol <=> Episterol. Catalysed by C-8 sterol isomerase (ERG2, K09829).
15. Episterol <=> 5-Dehydroepisterol. Reaction R07491 (SC5DL), as in step 20 of module M00917.
16. 5-Dehydroepisterol <=> Ergosta-5,7,22,24(28)-tetraen-3beta-ol. Reaction R07506: 5-Dehydroepisterol + NADPH + H+ + Oxygen <=> Ergosta-5,7,22,24(28)-tetraen-3beta-ol + NADP+ + 2 H2O [EC 1.14.19.41]. Catalysed by sterol 22-desaturase (ERG5, CYP61A, K09831).
17. Ergosta-5,7,22,24(28)-tetraen-3beta-ol <=> Ergosterol. Reaction R05641: Ergosterol + NADP+ <=> Ergosta-5,7,22,24(28)-tetraen-3beta-ol + NADPH + H+ [EC 1.3.1.71]. Catalysed by Delta24(24(1))-sterol reductase (ERG4, K00223).
18. Ergosterol => Vitamin D2. Reaction R03677: Ergosterol + hn <=> Vitamin D2. Non-enzymatic.

Type II polyketide backbone biosynthesis, acyl-CoA + malonyl-CoA => polyketide (module M00778):
1. Malonyl-CoA <=> 3,5,7,9,11,13,15-Heptaoxo-hexadecanoyl-[acp]. Reaction R09258: 8 Malonyl-CoA + Acyl-carrier protein <=> 3,5,7,9,11,13,15-Heptaoxo-hexadecanoyl-[acp] + 8 CO2 + 8 CoA [EC 2.3.1.-]. Catalysed by minimal PKS ketosynthase (KS/KS alpha) (actI1, oxyA, K05551); minimal PKS chain-length factor (CLF/KS beta) (actI2, oxyB, K05552); minimal PKS acyl carrier protein (actI3, oxyC, K05553).
2. Reaction R09259: 3,5,7,9,11,13,15-Heptaoxo-hexadecanoyl-[acp] <=> 7,9,12-Octaketide intermediate 1. Catalysed by minimal PKS ketosynthase (KS/KS alpha) (actI1, oxyA, K05551); minimal PKS chain-length factor (CLF/KS beta) (actI2, oxyB, K05552); minimal PKS acyl carrier protein (actI3, oxyC, K05553).
3. 7,9,12-Octaketide intermediate 1 <=> 7,9,12-Octaketide intermediate 2. Reaction R09262: 7,9,12-Octaketide intermediate 1 + NADPH + H+ <=> 7,9,12-Octaketide intermediate 2 + NADP+ [EC 1.1.1.-]. Catalysed by ketoreductase (actIII, oxyJ, K12420).
4. 7,9,12-Octaketide intermediate 2 <=> 7,9,12-Octaketide intermediate 3. Reaction R09265: 7,9,12-Octaketide intermediate 2 <=> 7,9,12-Octaketide intermediate 3 + 2 H2O [EC 4.2.1.-]. Catalysed by aromatase (actVII, K05554).
5. 7,9,12-Octaketide intermediate 3 <=> Octaketide bicyclic intermediate. Reaction R09305: 7,9,12-Octaketide intermediate 3 <=> Octaketide bicyclic intermediate + H2O [EC 4.-.-.-]. Catalysed by cyclase (actIV, K05555).
6. From the substrate of step 1: Malonamoyl-[acyl-carrier protein] + Malonyl-CoA <=> 18-Carbamoyl-3,5,7,9,11,13,15,17-octaoxooctadecanoyl-[acp]. Reaction R11516: Malonamoyl-[acyl-carrier protein] + 8 Malonyl-CoA <=> 18-Carbamoyl-3,5,7,9,11,13,15,17-octaoxooctadecanoyl-[acp] + 8 CO2 + 8 CoA [EC 2.3.1.260]. Catalysed by minimal PKS ketosynthase (KS/KS alpha) (actI1, oxyA, K05551); minimal PKS chain-length factor (CLF/KS beta) (actI2, oxyB, K05552); minimal PKS acyl carrier protein (actI3, oxyC, K05553).
7. 18-Carbamoyl-3,5,7,9,11,13,15,17-octaoxooctadecanoyl-[acp] <=> C-9 Reduced nonaketamide. Reaction R06642: 18-Carbamoyl-3,5,7,9,11,13,15,17-octaoxooctadecanoyl-[acp] + NADPH + H+ <=> C-9 Reduced nonaketamide + NADP+ [EC 1.1.1.-]. Catalysed by ketoreductase (actIII, oxyJ, K12420).
8. C-9 Reduced nonaketamide <=> Nonaketamide monocyclic intermediate. Reaction R09187: C-9 Reduced nonaketamide <=> Nonaketamide monocyclic intermediate + 2 H2O [EC 4.2.1.-]. Catalysed by bifunctional cyclase/aromatase (oxyK, K14249).
9. Reaction R09188: Nonaketamide monocyclic intermediate <=> Nonaketamide tricyclic intermediate. Catalysed by cyclase (oxyN, snoaM, K14250).
10. From the substrate of step 6: Malonyl-CoA <=> 3,5,7,9,11,13,15,17,19-Nonaoxo-eicosanoyl-[acp]. Reaction R06643: 10 Malonyl-CoA + Acyl-carrier protein <=> 3,5,7,9,11,13,15,17,19-Nonaoxo-eicosanoyl-[acp] + 10 CO2 + 10 CoA [EC 2.3.1.235, 2.3.1.-]. Catalysed by minimal PKS ketosynthase (KS/KS alpha) (actI1, oxyA, K05551); minimal PKS chain-length factor (CLF/KS beta) (actI2, oxyB, K05552); minimal PKS acyl carrier protein (actI3, oxyC, K05553).
11. Reaction R09260: 3,5,7,9,11,13,15,17,19-Nonaoxo-eicosanoyl-[acp] <=> 7,9,12-Decaketide intermediate 1.
12. 7,9,12-Decaketide intermediate 1 <=> 7,9,12-Decaketide intermediate 2. Reaction R09263: 7,9,12-Decaketide intermediate 1 + NADPH + H+ <=> 7,9,12-Decaketide intermediate 2 + NADP+ [EC 1.1.1.-]. Catalysed by ketoreductase (actIII, oxyJ, K12420).
13. 7,9,12-Decaketide intermediate 2 <=> 7,9,12-Decaketide intermediate 3. Reaction R09266: 7,9,12-Decaketide intermediate 2 <=> 7,9,12-Decaketide intermediate 3 + 2 H2O [EC 4.2.1.-]. Catalysed by bifunctional aromatase (cyclase/dehydratase) (snoaE, aknE1, K15884).
14. Reaction R09325: 7,9,12-Decaketide intermediate 3 <=> Deoxynogalonate. Catalysed by cyclase (oxyN, snoaM, K14250).
15. From the product of step 10: 3,5,7,9,11,13,15,17,19-Nonaoxo-eicosanoyl-[acp] <=> 7,12-Decaketide intermediate 1. Reaction R09268: 3,5,7,9,11,13,15,17,19-Nonaoxo-eicosanoyl-[acp] <=> 7,12-Decaketide intermediate 1 + H2O [EC 4.2.1.-]. Catalysed by C7-C12 aromatase (ARO/CYC) (mtmQ, K15885).
16. Reaction R09350: 7,12-Decaketide intermediate 1 <=> Decaketide tricyclic intermediate. Catalysed by cyclase (oxyN, snoaM, K14250).
17. From the product of step 10: 3,5,7,9,11,13,15,17,19-Nonaoxo-eicosanoyl-[acp] <=> 9,14-Decaketide intermediate 1. Reaction R09269: 3,5,7,9,11,13,15,17,19-Nonaoxo-eicosanoyl-[acp] <=> 9,14-Decaketide intermediate 1 + 2 H2O [EC 2.3.1.235, 4.2.1.-]. Catalysed by multifunctional cyclase / dehydratase / O-methyltransferase (tcmN, K15886).

Aflatoxin biosynthesis, malonyl-CoA => aflatoxin B1 (module M00937):
1. Malonyl-CoA <=> Norsolorinic acid anthrone. Reaction R10239: 7 Malonyl-CoA + Hexanoyl-[acp] <=> 7 CoA + Norsolorinic acid anthrone + Acyl-carrier protein + 7 CO2 + 2 H2O [EC 2.3.1.221]. Catalysed by noranthrone synthase (PKSA, K15316).
2. Norsolorinic acid anthrone <=> Norsolorinic acid. Reaction R10224: Norsolorinic acid anthrone + Oxygen <=> Norsolorinic acid + H2O [EC 1.13.12.20]. Catalysed by noranthrone monooxygenase (HYPC, K17643).
3. Norsolorinic acid <=> (1'S)-Averantin. Reaction R10309: (1'S)-Averantin + NADP+ <=> Norsolorinic acid + NADPH + H+ [EC 1.1.1.349]. Catalysed by norsolorinic acid ketoreductase (AFLD, NOR-1, K17644).
4. (1'S)-Averantin <=> (1'S,5'S)-5'-Hydroxyaverantin. Reaction R10317: (1'S)-Averantin + [Reduced NADPH---hemoprotein reductase] + Oxygen <=> (1'S,5'S)-5'-Hydroxyaverantin + [Oxidized NADPH---hemoprotein reductase] + H2O [EC 1.14.14.116, 1.14.13.174]. Catalysed by averantin hydroxylase (AVNA, CYP60A1, K17645).
5. (1'S,5'S)-5'-Hydroxyaverantin <=> 5'-Oxoaverantin. Reaction R10310: (1'S,5'S)-5'-Hydroxyaverantin + NAD+ <=> 5'-Oxoaverantin + NADH + H+ [EC 1.1.1.352]. Catalysed by 5'-hydroxyaverantin dehydrogenase (ADHA, K17652).
6. From the product of step 3: (1'S)-Averantin <=> (1'S,5'R)-5'-Hydroxyaverantin. Reaction R10318: (1'S)-Averantin + [Reduced NADPH---hemoprotein reductase] + Oxygen <=> (1'S,5'R)-5'-Hydroxyaverantin + [Oxidized NADPH---hemoprotein reductase] + H2O [EC 1.14.14.116, 1.14.13.174]. Catalysed by averantin hydroxylase (AVNA, CYP60A1, K17645).
7. (1'S,5'R)-5'-Hydroxyaverantin <=> 5'-Oxoaverantin. Reaction R10311: (1'S,5'R)-5'-Hydroxyaverantin + NAD+ <=> 5'-Oxoaverantin + NADH + H+ [EC 1.1.1.352]. Catalysed by 5'-hydroxyaverantin dehydrogenase (ADHA, K17652).
8. 5'-Oxoaverantin <=> (1'S,5'S)-Averufin. Reaction R10475: 5'-Oxoaverantin <=> (1'S,5'S)-Averufin + H2O [EC 4.2.1.142]. Catalysed by 5'-oxoaverantin cyclase / versicolorin B synthase (VBS, K17646).
9. (1'S,5'S)-Averufin <=> 1'-Hydroxyversicolorone. Reaction R10476: (1'S,5'S)-Averufin + NADPH + H+ + Oxygen <=> 1'-Hydroxyversicolorone + NADP+ + H2O. Catalysed by averufin monooxygenase (STCB, CYP62A1, K24440).
10. 1'-Hydroxyversicolorone <=> Versiconal hemiacetal acetate. Reaction R10477: 1'-Hydroxyversicolorone + NADPH + H+ + Oxygen <=> Versiconal hemiacetal acetate + NADP+ + H2O. Catalysed by hydroxyversicolorone monooxygenase (STCW, K24855).
11. Versiconal hemiacetal acetate <=> Versiconal. Reaction R10401: Versiconal hemiacetal acetate + H2O <=> Versiconal + Acetate [EC 3.1.1.94]. Catalysed by versiconal hemiacetal acetate esterase (ESTA, K17648).
12. Versiconal <=> Versicolorin B. Reaction R10402: Versiconal <=> Versicolorin B + H2O [EC 4.2.1.143]. Catalysed by 5'-oxoaverantin cyclase / versicolorin B synthase (VBS, K17646).
13. Versicolorin B <=> Versicolorin A. Reaction R10479: Versicolorin B + Oxygen + NADPH + H+ <=> Versicolorin A + NADP+ + 2 H2O. Catalysed by versicolorin B desaturase (STCL, CYP60B1, K24439).
14. Reaction R10481: Versicolorin A <=> 6-Demethylsterigmatocystin. Catalysed by sterigmatocystin biosynthesis cytochrome P450 monooxygenase (AFLN, STCS, K24438); NADPH-dependent reductase (AFLM, K24856); oxidoreductase AflX (AFLX, K24857); oxidoreductase AflY (AFLY, K24858).
15. 6-Demethylsterigmatocystin <=> Sterigmatocystin. Reaction R03112: S-Adenosyl-L-methionine + 6-Demethylsterigmatocystin <=> S-Adenosyl-L-homocysteine + Sterigmatocystin [EC 2.1.1.109]. Catalysed by demethylsterigmatocystin 6-O-methyltransferase (OMTB, dmtA, K17649).
16. Sterigmatocystin <=> O-Methylsterigmatocystin. Reaction R03111: S-Adenosyl-L-methionine + Sterigmatocystin <=> S-Adenosyl-L-homocysteine + O-Methylsterigmatocystin [EC 2.1.1.110]. Catalysed by sterigmatocystin 8-O-methyltransferase (OMTA, K17650).
17. O-Methylsterigmatocystin <=> Aflatoxin B1. Reaction R10319: O-Methylsterigmatocystin + 2 [Reduced NADPH---hemoprotein reductase] + 2 Oxygen <=> Aflatoxin B1 + 2 [Oxidized NADPH---hemoprotein reductase] + H2O + Methanol + CO2 [EC 1.14.14.117, 1.14.13.175]. Catalysed by aflatoxin B synthase (ORDA, CYP64A, K17651).

Avermectin biosynthesis, 2-methylbutanoyl-CoA/isobutyryl-CoA => 6,8a-Seco-6,8a-deoxy-5-oxoavermectin 1a/1b aglycone => avermectin A1a/B1a/A1b/B1b (module M00777):
1. 2-Methylbutanoyl-CoA <=> 6,8a-Seco-6,8a-deoxy-5-oxoavermectin ''1a'' aglycone. Reaction R06481: 2-Methylbutanoyl-CoA + 5 Methylmalonyl-CoA + 7 Malonyl-CoA + 9 NADPH + 9 H+ <=> 6,8a-Seco-6,8a-deoxy-5-oxoavermectin ''1a'' aglycone + 12 CO2 + 13 CoA + 6 H2O + 9 NADP+. Catalysed by avermectin polyketide synthase AveA1 (aveA1, K14371); avermectin polyketide synthase AveA2 (aveA2, K24567); avermectin polyketide synthase AveA3 (aveA3, K24568); avermectin polyketide synthase AveA4 (aveA4, K24569).
2. 6,8a-Seco-6,8a-deoxy-5-oxoavermectin ''1a'' aglycone <=> 5-Oxoavermectin ''1a'' aglycone. Reaction R06467: 6,8a-Seco-6,8a-deoxy-5-oxoavermectin ''1a'' aglycone + NADPH + Oxygen <=> 5-Oxoavermectin ''1a'' aglycone + NADP+ + H2O [EC 1.14.-.-]. Catalysed by cytochrome P450 hydroxylase (aveE, CYP171A, K14372).
3. 5-Oxoavermectin ''1a'' aglycone <=> Avermectin B1a aglycone. Reaction R06473: 5-Oxoavermectin ''1a'' aglycone + NADPH + H+ <=> Avermectin B1a aglycone + NADP+. Catalysed by C-5 ketoreductase (aveF, K14373).
4. Avermectin B1a aglycone <=> Avermectin A1a aglycone. Reaction R06477: Avermectin B1a aglycone + S-Adenosyl-L-methionine <=> Avermectin A1a aglycone + S-Adenosyl-L-homocysteine [EC 2.1.1.-]. Catalysed by avermectin B 5-O-methyltransferase (aveD, K14374).
5. Avermectin A1a aglycone <=> Avermectin A1a monosaccharide. Reaction R06490: Avermectin A1a aglycone + dTDP-L-oleandrose <=> Avermectin A1a monosaccharide + dTDP [EC 2.4.1.-]. Catalysed by dTDP-L-oleandrosyltransferase (aveBI, K14375).
6. Avermectin A1a monosaccharide <=> Avermectin A1a. Reaction R06491: Avermectin A1a monosaccharide + dTDP-L-oleandrose <=> Avermectin A1a + dTDP [EC 2.4.1.-]. Catalysed by dTDP-L-oleandrosyltransferase (aveBI, K14375).
7. From the product of step 3: Avermectin B1a aglycone <=> Avermectin B1a monosaccharide. Reaction R06488: Avermectin B1a aglycone + dTDP-L-oleandrose <=> Avermectin B1a monosaccharide + dTDP [EC 2.4.1.-]. Catalysed by dTDP-L-oleandrosyltransferase (aveBI, K14375).
8. Avermectin B1a monosaccharide <=> Avermectin B1a. Reaction R06489: Avermectin B1a monosaccharide + dTDP-L-oleandrose <=> Avermectin B1a + dTDP [EC 2.4.1.-]. Catalysed by dTDP-L-oleandrosyltransferase (aveBI, K14375).
9. New starting compound: 2-Methylpropanoyl-CoA <=> 6,8a-Seco-6,8a-deoxy-5-oxoavermectin ''1b'' aglycone. Reaction R06483: 2-Methylpropanoyl-CoA + 5 Methylmalonyl-CoA + 7 Malonyl-CoA + 9 NADPH + 9 H+ <=> 6,8a-Seco-6,8a-deoxy-5-oxoavermectin ''1b'' aglycone + 12 CO2 + 13 CoA + 6 H2O + 9 NADP+. Catalysed by avermectin polyketide synthase AveA1 (aveA1, K14371); avermectin polyketide synthase AveA2 (aveA2, K24567); avermectin polyketide synthase AveA3 (aveA3, K24568); avermectin polyketide synthase AveA4 (aveA4, K24569).
10. 6,8a-Seco-6,8a-deoxy-5-oxoavermectin ''1b'' aglycone <=> 5-Oxoavermectin ''1b'' aglycone. Reaction R06470: 6,8a-Seco-6,8a-deoxy-5-oxoavermectin ''1b'' aglycone + NADPH + Oxygen <=> 5-Oxoavermectin ''1b'' aglycone + NADP+ + H2O [EC 1.14.-.-]. Catalysed by cytochrome P450 hydroxylase (aveE, CYP171A, K14372).
11. 5-Oxoavermectin ''1b'' aglycone <=> Avermectin B1b aglycone. Reaction R06475: 5-Oxoavermectin ''1b'' aglycone + NADPH + H+ <=> Avermectin B1b aglycone + NADP+. Catalysed by C-5 ketoreductase (aveF, K14373).
12. Avermectin B1b aglycone <=> Avermectin A1b aglycone. Reaction R06479: Avermectin B1b aglycone + S-Adenosyl-L-methionine <=> Avermectin A1b aglycone + S-Adenosyl-L-homocysteine [EC 2.1.1.-]. Catalysed by avermectin B 5-O-methyltransferase (aveD, K14374).
13. Avermectin A1b aglycone <=> Avermectin A1b monosaccharide. Reaction R06498: Avermectin A1b aglycone + dTDP-L-oleandrose <=> Avermectin A1b monosaccharide + dTDP [EC 2.4.1.-]. Catalysed by dTDP-L-oleandrosyltransferase (aveBI, K14375).
14. Avermectin A1b monosaccharide <=> Avermectin A1b. Reaction R06499: Avermectin A1b monosaccharide + dTDP-L-oleandrose <=> Avermectin A1b + dTDP [EC 2.4.1.-]. Catalysed by dTDP-L-oleandrosyltransferase (aveBI, K14375).
15. From the product of step 11: Avermectin B1b aglycone <=> Avermectin B1b monosaccharide. Reaction R06496: Avermectin B1b aglycone + dTDP-L-oleandrose <=> Avermectin B1b monosaccharide + dTDP [EC 2.4.1.-]. Catalysed by dTDP-L-oleandrosyltransferase (aveBI, K14375).
16. Avermectin B1b monosaccharide <=> Avermectin B1b. Reaction R06497: Avermectin B1b monosaccharide + dTDP-L-oleandrose <=> Avermectin B1b + dTDP [EC 2.4.1.-]. Catalysed by dTDP-L-oleandrosyltransferase (aveBI, K14375).

Vinblastine biosynthesis, geissoschizine => vinblastine (module M00965):
1. (19E)-Geissoschizine <=> 3,17-Didehydrostemmadenine. Reaction R13342: (19E)-Geissoschizine + Oxygen + [Reduced NADPH---hemoprotein reductase] + H+ <=> 3,17-Didehydrostemmadenine + [Oxidized NADPH---hemoprotein reductase] + 2 H2O [EC 1.14.19.80]. Catalysed by (19E)-geissoschizine oxidase (GO, K27780).
2. 3,17-Didehydrostemmadenine <=> 17-Dehydrostemmadenine. Reaction R13348: 17-Dehydrostemmadenine + NADP+ <=> 3,17-Didehydrostemmadenine + NADPH [EC 1.5.1.56]. Catalysed by 3,17-didehydrostemmadenine reductase (REDOX1, K27789).
3. 17-Dehydrostemmadenine <=> Stemmadenine. Reaction R13349: Stemmadenine + NADP+ <=> 17-Dehydrostemmadenine + NADPH + H+ [EC 1.1.1.439]. Catalysed by 17-dehydrostemmadenine reductase (REDOX2, K27790).
4. Stemmadenine <=> Stemmadenine acetate. Reaction R13343: Stemmadenine + Acetyl-CoA <=> Stemmadenine acetate + CoA [EC 2.3.1.323]. Catalysed by stemmadenine O-acetyltransferase (SAT, K27791).
